EC 1.1.3.10: pyranose oxidase (BRENDA) (part 10 of 10)
Reaction: D-glucose + O2 = 2-dehydro-D-glucose + H2O2

Stability:
- it does not affect significantly the enzyme activity at 70 bar compared with the atmospheric pressure (1 bar); Trametes versicolor [Karmali 2010]
- the enzyme loses activity with repeated freezing and thawing; Phanerodontia chrysosporium [de Koker 2004]

Storage:
- -20°C, 0.1 M Tris-HCl, pH 7.0, enzyme retains 78% of the initial activity after 6 months in absence of glycerol; Tricholoma matsutake [Takakura 2003]
- -20°C, 50 mM Tris-HCl, pH 8, 30% glycerol, more than 1 year; Phanerodontia chrysosporium [Artolozaga 1997]
- 23°C, at moderate pressures and atmospheric pressure conditions, 3 days, no significant change in enzyme activity; Trametes versicolor [Karmali 2010]
- 25°C, half-life of native enzyme is 5 weeks, half-life of immobilized enzyme is 11 weeks; Phanerodontia chrysosporium [Olsson 1991]
- 40°C, 10 mM sodium phosphate, pH 6-8, half life of enzyme activity: more than 300 days; Phlebiopsis gigantea [Schaefer 1996]
- 4°C, 30 mM sodium phosphate buffer, pH 6.5, 3 weeks; Phanerodontia chrysosporium [Volc 1988]
- 4°C, alpha-glucosidase/pyranose oxidase/chitosan and alpha-glucosidase/pyranose oxidase/chitosan-carbon nanotube biosensors, 20 days, no loss of activity; Coriolus sp. [Odaci 2010]
- 4°C, over anhydrous silica gel, 1 year; Polyporus obtusus [Janssen 1975]
- 4°C, pH 4-11, retains more than 85% of the residual activity, 1 week; Phanerodontia chrysosporium [Artolozaga 1997]
- 4°C, pH 7.0, enzyme retains more than 90% of the activity; Tricholoma matsutake [Takakura 2003]
- 50°C, 10 mM sodium phosphate, pH 7, half life of enzyme activity: more than 110 days; Phlebiopsis gigantea [Schaefer 1996]
- 65°C, 10 mM sodium phosphate, pH 7, half life of enzyme activity: 1 h; Phlebiopsis gigantea [Schaefer 1996]
- inactivated by freezing and thawing; Phlebiopsis gigantea [Schaefer 1996]
- repeated freezing at -20°C and thawing results in a rapid and irreversible loss of activity; Phlebiopsis gigantea, Phanerodontia chrysosporium [Danneel 1993, Artolozaga 1997]
- room temperature and 30°C, pH 5-10, half life of enzyme activity: more than 300 days; Phlebiopsis gigantea [Schaefer 1996]

Crystal structure:
- crystallized in hanging drops containing 0.002 ml of a 7 mg/ml protein solution and 0.002 ml of reservoir buffer, 19% PEG-6000 in 100 mM MES, pH 6.0, at 20°C; Peniophora sp. [Bannwarth 2004]
- hanging drop method; Trametes ochracea [Hallberg 2004]
- hanging drop vapor diffusion method, using 0.1 M MES (pH 5.2), 50 mM MgCl2, and 10% (w/v) monomethylether polyethylene glycol 2000; Trametes ochracea [Tan 2014]
- hanging drop vapor diffusion method, using 0.1 M Tris-HCl (pH 8.5), 0.1 M MnCl2, and 30% (w/v) polyethylene glycol 400; Phanerodontia chrysosporium [Hassan 2013]
- mutant enzymes are crystallized by the hanging drop vapor diffusion method, using 10% (w/v) monomethyl ether poly(ethlene glycol) 2000 , 0.1 M MES (pH 5.2), 50 mM MgCl2; Trametes ochracea [Spadiut 2010a]
- mutant enzymes H167A and T169, Ahanging drop vapor diffusion method, using 0.1 M sodium acetate (pH 4.6), 50 mM MgCl2, and 6% (w/v) monomethyl ether PEG 2000; Trametes ochracea [Tan 2010]
- P2O H167A mutant in complex with 3-deoxy-3-fluoro-D-glucose, microseeded hanging drops, mixing of equal volumes of 0.1 M MES, pH 5.2, 50 mM MgCl2, 10% w/v PEG monomethyl ether 2000 with 20 mg/ml protein in 20 mM MES, pH 5.2, addition of ligand in saturated mother liquor with 28% w/v PEG 2000, X-ray diffraction structure determination and analysis at 1.35 A resolution; Trametes ochracea [Tan 2011]
- wild-type and mutants, structure analysis, overview; Trametes ochracea [Wongnate 2013]

Cloning:
- DNA and amino acid sequence determination and analysis, expression of His-tagged enzyme in Escherichia coli strain BL21(DE3), subcloning in Escherichia coli strain DH5alpha; Aspergillus nidulans, Aspergillus oryzae [Pisanelli 2012]
- expressed heterologously in Escherichia coli DH5alpha and BL21(DE3); Gloeophyllum trabeum [Dietrich 2009]
- expressed in Escherichia coli; Trametes ochracea [Decamps 2014, Decamps 2013]
- expressed in Escherichia coli BL21 Star (DE3) cells; Trametes ochracea, Pseudarthrobacter siccitolerans [Spadiut 2010a, Mendesa 2016]
- expressed in Escherichia coli BL21 Star DE3 cells; Trametes ochracea, Phanerodontia chrysosporium [Spadiut 2010b, Hassan 2013, Halada 2016, Brugger 2014]
- expressed in Escherichia coli BL21-DE3, recombinant host strains shown to be different in formation of inclusion bodies at higher growth temperatures, plasmids pSE33 and pRQ5 used for site-directed recombination; Trametes pubescens [Maresova 2007]
- expressed in Escherichia coli BL21-DE3, recombinant host strains shown to be different in formation of inclusion bodies between inserts of Trametes ochracea and Trametes pubescens at higher growth temperatures, plasmids pSE33 and pRQ5 used for site-directed recombination; Trametes ochracea [Maresova 2007]
- expressed in Escherichia coli BL21-DE3, recombinant protein, expression vector pET21; Trametes ochracea [Sukyai 2008]
- expressed in Escherichia coli BL21-DE3, recombinant protein, plasmids pHL2e and pCL22 encoding the E542K mutant used; Trametes ochracea [Tasca 2007]
- expressed in Escherichia coli Rosetta 2(DE3) cells; Lyophyllum shimeji [Salaheddin 2010]
- expression in Escherichia coli; Trametes sp., Trametes ochracea, Coriolus sp. [Li 2018, Abrera 2020, Kim 2017b]
- expression in Escherichia coli BL21(DE3), yielding an intracellular and enzymatically active P2OxB with a volumetric yield of 500 units/ml; Phlebiopsis gigantea [Bastian 2005]
- expression of His-tagged enzyme in Escherichia coli strain BL21(DE3); Trametes ochracea [Decamps 2012]
- heterologously expressed in E. coli BL21 Star DE3; Trametes ochracea [Spadiut 2009b]
- heterologously expressed in Escherichia coli BL21 (DE3); Trametes ochracea [Van Hecke 2009, Salaheddin 2009]
- heterologously expressed in Escherichia coli BL21 Star DE3; Trametes ochracea [Spadiut 2009c]
- heterologously expressed in Escherichia coli DH5 alpha as His-tagged protein; Phanerodontia chrysosporium [Pisanelli 2009]
- mutant enzymes are expressed in Escherichia coli XL1-blue cells; Trametes ochracea [Tan 2010]
- recombinant expression in Escherichia coli; Trametes ochracea [Taniguchi 2012]
- recombinant expression of pyranose 2-oxidase in Escherichia coli strain Rosetta(DE3)pLysS; Trametes ochracea [Rungsrisuriyachai 2009]
- the preproenzyme and the mature enzyme expressed in Escherichia coli; Trametes versicolor [Giffhorn 2000]

Purification:
- ammonium sulfate precipitation, phenyl Sepharose 6 column chromatography, DEAE-Sepharose column chromatography, and Sephacryl S-300 gel filtration; Irpex lacteus [Ai 2014]
- anion exchange chromatography and preparative native PAGE; Lyophyllum shimeji [Salaheddin 2010]
- continuous homogenizer, IMAC Ni-Charged Resin; Trametes ochracea [Spadiut 2009b]
- epoxy-activated Sepharose 6B-IDA-Cu(II) column column chromatography; Trametes versicolor [Karmali 2010]
- HisTrap column chromatography; Pseudarthrobacter siccitolerans [Mendesa 2016]
- homogenized in a French press, one-step immobilized metal affinity chromatography, concentrated in 50mM potassium phosphate buffer; Phanerodontia chrysosporium [Pisanelli 2009]
- IMAC Ni-charged resin column chromatography; Trametes ochracea [Halada 2016, Brugger 2014]
- immobilized metal ion affinity chromatography; Trametes ochracea [Tan 2014]
- Ni-NTA agarose resin column chromatography and Superdex 200 gel filtration; Phanerodontia chrysosporium [Hassan 2013]
- Ni2+ immobilized column with Chelating Sepharose Fast Flow combined with Γkta Purifier System, concentrated in an Amicon Ultra Centrifugal Filter Device; Trametes ochracea [Salaheddin 2009]
- Ni2+-immobilized metal affinity column chromatography; Trametes ochracea [Spadiut 2010a]
- partial purification, PEG 4000 precipitation, DEAE-Sepharose column chromatography, and gel filtration; Polyporus obtusus [Koths 1992]
- protein purification by immobilized metal affinity chromatography, ultrafiltration, concentration of enzymes; Trametes ochracea [Spadiut 2009c]
- recmbinant enzyme from Escherichia coli by ammonium sulfate fractionation, anion exchange chromatography, and gel filtration; Trametes ochracea [Taniguchi 2012]
- recombinant His-tagged enzyme 232fold from Escherichia coli strain BL21(DE3) by nickel affinity chromatography; Aspergillus oryzae [Pisanelli 2012]
- recombinant His-tagged enzyme 6.4fold from Escherichia coli strain BL21(DE3) by nickel affinity chromatography; Aspergillus nidulans [Pisanelli 2012]
- recombinant His-tagged enzyme from Escherichia coli strain BL21(DE3) by nickel affinit chromatography and ulrafiltration; Trametes ochracea [Decamps 2012]
- recombinant protein, gel purification and SDS-PAGE; Trametes ochracea, Trametes pubescens [Maresova 2007]
- recombinant protein, gel purified to specific activity of 4.2 U/mg; Trametes ochracea [Sukyai 2008]
- recombinant wild-type and mutant enzymes; Phlebiopsis gigantea [Bastian 2005]
- stored, wet cell paste is treated with lysozyme, PMSF, EDTA buffer. Following steps are RNAse and DNAse treatment, sonication, dialyse, DEAE Sepharose Fast Flow column, dialyse, Phenyl Sepharose Fast Flow column, concentration by ammonium sulfate saturation, final dialyse. Stored at 20°C; Trametes ochracea [Rungsrisuriyachai 2009]
- using ammonium sulfate fractionation, hydrophobic interaction, ion-exchange chromatography, and gel filtration; Trametes ochracea [Leitner 2001]
- using ammonium sulfate treatment, column chromatography on phenyl-Sepharose CL-4B, DEAE-Sephacel and chromatofocusing; Phanerodontia chrysosporium [Eriksson 1986]
- using column chromatography on HPA-75, Phenyl-Sepharose CL-6B and cellulofine GCL-2000 superfine; Basidiomycota [Izumi 1990a]
- using column chromatography on HPA-75, Sepharose 4B, Sephadex G-100 gel filtration and hydroxylapatite chromatography; Trametes versicolor [Machida 1984]
- using fractional precipitation with polyethylene glycol; Polyporus obtusus [Janssen 1975]
- using fractional precipitation with polyethylene glycol and acid treatment; Polyporus obtusus [Ruelius 1968]
- using fractionated ammonium sulfate precipitation, chromatography on DEAE-Sephacel, Sephacryl S 300, S Sepharose and Q Sepharose; Phlebiopsis gigantea [Danneel 1993]
- using heat treatment of the mycelium extract and immunoaffinity chromatography; Phanerochaete gigantea [Giffhorn 2000]
- using heat treatment, immunoaffinity chromatography and gel filtration on Superdex 200; Phlebiopsis gigantea [Schaefer 1996]
- using hydrophobic interaction chromatography on phenyl-Sepharose CL-4B, anion-exchange chromatography on a Mono-Q column and chromatofocusing on a Mono-P column; Phanerodontia chrysosporium [Volc 1988]
- using liquid chromatography on phenyl Sepharose, Mono Q twice and phenyl Superose; Phanerodontia chrysosporium [Artolozaga 1997]
- wild-type and recombinant protein, gel purification; Trametes ochracea [Tasca 2007]

Application:
- analysis (immobilization of enzyme on carbon nanotubes for application as enzymatic electrodes for enzyme-based biosensors and biofuel cells. The sensitivities of the covalent attachment, enzyme coating, and enzyme precipitate coating electrodes without 4-benzoquinone are 0.27, 0.76 and 3.7 mA/M/cm2, while covalent attachment, enzyme coating and enzyme precipitate coating electrodes in presence of 4-benzoquinone show 25, 25, and 60mA/M/cm2 of sensitivities, respectively. The maximum power densities of biofuel cells using covalent attachment, enzyme coating and enzyme precipitate coating electrodes without 4-benzoquinone are 41, 47 and 53 microW/cm2, while covalent attachment, enzyme coating and enzyme precipitate coating electrodes with 4-benzoquinone show 260, 330 and 500 microW/cm2, respectively); Coriolus sp. [Kim 2017b]
- biofuel production (pyranose oxidase immobilized on carbon nanotubes via covalent attachment, enzyme coating, and enzyme precipitate coating is used to fabricate enzymatic electrodes for enzyme-based biosensors and biofuel cells); Coriolus sp. [Kim 2017a]
- biotechnology (P2Ox is a biocatalyst with high potential for biotransformations of carbohydrates and in synthetic carbohydrate chemistry. P2Ox is useful as bioelement in biofuel cells, replacing glucose oxidase); Lyophyllum shimeji [Salaheddin 2010]
- biotechnology (biocatalyst for carbohydrate transformations toward higher-value products); Trametes ochracea [Spadiut 2010b]
- biotechnology (enzyme P2O is a useful biocatalyst in several biotechnological applications, including biotransformation of carbohydrates such as D-glucose and D-galactose to generate 2-oxo-sugars that can be further reduced at the C1 position to yield D-fructose and D-tagatose, respectively); Trametes ochracea [Wongnate 2013]
- biotechnology (studies on biosensors and biofuel cell anodes); Trametes ochracea [Tasca 2007]
- biotechnology (studies on stabilization of enzymatic activity by immobilization); Trametes ochracea [Sukyai 2008]
- energy production (enzyme P2O has the potential to be useful for biofuel cell applications); Trametes ochracea [Wongnate 2013]
- food industry (the enzyme improves dough stability and bread quality); Trametes ochracea [Decamps 2013]
- synthesis (application of the engineered enzyme K312E in bioconversion of L-sorbose to 5-keto-D-fructose); Phlebiopsis gigantea [Bastian 2005]
- synthesis (enzyme P2O is a useful biocatalyst in several biotechnological applications, including biotransformation of carbohydrates such as D-glucose and D-galactose to generate 2-oxo-sugars that can be further reduced at the C1 position to yield D-fructose and D-tagatose, respectively); Trametes ochracea [Wongnate 2013]
- synthesis (hydrogenation of 2-keto-aldoses, preparation of D-tagatose, which is used as a building block for the synthesis of bioactive amino sugars and as low-calory sweetener); Todus multicolor [Giffhorn 2000]
- synthesis (immobilization of enzyme to a glass-beaded support with activity yields of 10%-23.3%. after 4,800 measurement cycles carried out over 5 days, 58-62% of activity remains); Phanerodontia chrysosporium [Olsson 1991]
- synthesis (industrial production of fructose); Polyporus obtusus [Shaked Z.; Wolfe 1988, Giffhorn 2000]
- synthesis (oxidation of 2-keto-aldoses, formation of the methyl pentulose 1-deoxy-D-xylulose, whose phosphorylated form is the precursor of the vitamins thiamine and pyridoxol); Phanerochaete gigantea [Giffhorn 2000]
- synthesis (the enzyme produces the beta-pyrone antibiotic cortalcerone from D-glucose); Phanerodontia chrysosporium, Polyporus obtusus, Corticium caeruleum [Giffhorn 2000]

Names used:
- C-2 specific pyranose-2-oxidase; Irpex lacteus [Ai 2014]
- glucose 2-oxidase; Trametes ochracea, Trametes versicolor, Aspergillus nidulans, Aspergillus oryzae [Rungsrisuriyachai 2009, Karmali 2010, Spadiut 2010b, Pisanelli 2012, Brugger 2014]
- glucose-2-oxidase; Coriolus sp. [Odaci 2010]
- P2O; Trametes ochracea, Trametes versicolor, Polyporus obtusus, Phanerodontia chrysosporium, Irpex lacteus [Prongjit 2009, Van Hecke 2009, Pazarlioglu 2009, Sucharitakul 2010, Spadiut 2010a, Pitsawong 2010, Tan 2010, Koths 1992, Prongjit 2013, Wongnate 2011, Wongnate 2013, Decamps 2012, Tan 2011, Taniguchi 2012, Hassan 2013, Decamps 2014, Decamps 2013, Lugsanangarm 2015, Tan 2014, Ai 2014, Abrera 2020]
- P2Ox; Phlebiopsis gigantea, Trametes ochracea, Peniophora sp., Phanerodontia chrysosporium, Lyophyllum shimeji, Pseudarthrobacter siccitolerans [Bastian 2005, Hallberg 2004, Bannwarth 2006, Kujawa 2006, Spadiut 2009a, Salaheddin 2009, Spadiut 2009b, Spadiut 2009c, Pisanelli 2009, Spadiut 2010b, Salaheddin 2010, Noorbatcha 2014, Mendesa 2016, Olsson 1991]
- POX; Phanerodontia chrysosporium, Aspergillus nidulans, Aspergillus oryzae, Coriolus sp., Trametes ochracea [de Koker 2004, Pisanelli 2012, Kim 2017a, Brugger 2016, Halada 2016, Brugger 2014]
- PROD; Phanerodontia chrysosporium [Olsson 1991]
- PyOx; Coriolus sp. [Odaci 2010]
- pyranose 2-Oxidase; Phlebiopsis gigantea, Peniophora sp., Trametes ochracea, Gloeophyllum trabeum, Phanerodontia chrysosporium, Lyophyllum shimeji, Polyporus obtusus, Aspergillus nidulans, Aspergillus oryzae, Pseudarthrobacter siccitolerans [Bannwarth 2006, Kujawa 2006, Rungsrisuriyachai 2009, Prongjit 2009, Van Hecke 2009, Salaheddin 2009, Dietrich 2009, Spadiut 2009b, Spadiut 2009c, Pisanelli 2009, Sucharitakul 2010, Spadiut 2010a, Spadiut 2010b, Pitsawong 2010, Tan 2010, Salaheddin 2010, Koths 1992, Pisanelli 2012, Prongjit 2013, Wongnate 2011, Wongnate 2013, Tan 2011, Taniguchi 2012, Hassan 2013, Lugsanangarm 2015]
- pyranose 2-Oxidase; further papers [Noorbatcha 2014, Brugger 2014, Tan 2014, Mendesa 2016]
- pyranose oxidase; Trametes ochracea [Van Hecke 2009, Spadiut 2009a]
- pyranose-2-oxidase; Trametes versicolor [Pazarlioglu 2009]
- pyranose/oxygen 2-oxidoreductase; Aspergillus nidulans, Aspergillus oryzae [Pisanelli 2012]
- pyranose: oxygen 2-oxidoreductase; Coriolus sp. [Odaci 2010]
- pyranose:oxygen 2-oxidoreductase; Trametes ochracea, Lyophyllum shimeji, Pseudarthrobacter siccitolerans [Kujawa 2006, Rungsrisuriyachai 2009, Spadiut 2010a, Spadiut 2010b, Pitsawong 2010, Salaheddin 2010, Halada 2016, Brugger 2014, Mendesa 2016]
- pyranose:oxygen-2-oxidoreductase; Trametes versicolor [Karmali 2010]
- TmP2Ox; Trametes ochracea [Salaheddin 2009]

References:
[Izumi 1990a] Izumi, Y.; Furuya, Y.; Yamada, H. Purification and properties of pyranose oxidase from Basidiomycetous fungus No. 52 (1990), Agric. Biol. Chem., 54, 1393-1399.
[Volc 1988] Volc, J.; Eriksson, K.E. Pyranose 2-oxidase from Phanerochaete chrysosporium (1988), Methods Enzymol., 161, 316-322.
[Eriksson 1986] Eriksson, K.E.; Pettersson, B.; Volc, J.; Musilik, V. Formation and partial characterization of glucose-2-oxidase, a H2O2 producing enzyme in Phanerochaete chrysosporium (1986), Appl. Microbiol. Biotechnol., 23, 257-262.
[Machida 1984] Machida, Y.; Nakanishi, T. Purification and properties of pyranose oxidase from Coriolus versicolor (1984), Agric. Biol. Chem., 48, 2463-2470.
[Janssen 1975] Janssen, F.W.; Ruelius, H.W. Pyranose oxidase from Polyporus obtusus (1975), Methods Enzymol., 41B, 170-173.
[Ruelius 1968] Ruelius, H.W.; Kerwin, R.M.; Janssen, F.W. Carbohydrate oxidase, a novel enzyme from Polyporus obtusus. I. Isolation and purification (1968), Biochim. Biophys. Acta, 167, 493-500.
[Shaked Z.; Wolfe 1988] Shaked Z.; Wolfe, S. Stabilization of pyranose 2-oxidase and catalase by chemical modification (1988), Methods Enzymol., 137, 599-615.
[Danneel 1993] Danneel, H.J.; Rossner, E.; Zeeck, A.; Giffhorn, F. Purification and characterization of a pyranose oxidase from the basidiomycete Peniophora gigantea and chemical analyses of its reaction products (1993), Eur. J. Biochem., 214, 795-802.
[Artolozaga 1997] Artolozaga, M.J.; Kubatova, E.; Volc, J.; Kalisz, H.M. Pyranose 2-oxidase from Phanerochaete chrysosporium - further biochemical characterization (1997), Appl. Microbiol. Biotechnol., 47, 508-514.
[Giffhorn 2000] Giffhorn, F. Fungal pyranose oxidases: occurrence, properties and biotechnical applications in carbohydrate chemistry (2000), Appl. Microbiol. Biotechnol., 54, 727-740.
[Schaefer 1996] Schaefer, A.; Bieg, S.; Huwig, A.; Kohring, G.W.; Giffhorn, F. Purification by immunoaffinity chromatography, characterization, and structural analysis of a thermostable pyranose oxidase from the white rot fungus Phlebiopsis gigantea (1996), Appl. Environ. Microbiol., 62, 2586-2592.
[Leitner 2001] Leitner, C.; Volc, J.; Haltrich, D. Purification and characterization of pyranose oxidase from the white rot fungus Trametes multicolor (2001), Appl. Environ. Microbiol., 67, 3636-3644.
[de Koker 2004] de Koker, T.H.; Mozuch, M.D.; Cullen, D.; Gaskell, J.; Kersten, P.J. Isolation and purification of pyranose 2-oxidase from and characterization of gene structure and regulation (2004), Appl. Environ. Microbiol., 70, 5794-5800.
[Bastian 2005] Bastian, S.; Rekowski, M.J.; Witte, K.; Heckmann-Pohl, D.M.; Giffhorn, F. Engineering of pyranose 2-oxidase from Peniophora gigantea towards improved thermostability and catalytic efficiency (2005), Appl. Microbiol. Biotechnol., 67, 654-663.
[Bannwarth 2004] Bannwarth, M.; Bastian, S.; Heckmann-Pohl, D.; Giffhorn, F.; Schulz, G.E. Crystal structure of pyranose 2-oxidase from the white-rot fungus Peniophora sp (2004), Biochemistry, 43, 11683-11690.
[Takakura 2003] Takakura, Y.; Kuwata, S. Purification, characterization, and molecular cloning of a pyranose oxidase from the fruit body of the basidiomycete,Tricholoma matsutake (2003), Biosci. Biotechnol. Biochem., 67, 2598-2607.
[Hallberg 2004] Hallberg, B.M.; Leitner, C.; Haltrich, D.; Divne, C. Crystal structure of the 270 kDa homotetrameric lignin-degrading enzyme pyranose 2-oxidase (2004), J. Mol. Biol., 341, 781-796.
[Bannwarth 2006] Bannwarth, M.; Heckmann-Pohl, D.; Bastian, S.; Giffhorn, F.; Schulz, G.E. Reaction geometry and thermostable variant of pyranose 2-oxidase from the white-rot fungus Peniophora sp (2006), Biochemistry, 45, 6587-6595.
[Kujawa 2006] Kujawa, M.; Ebner, H.; Leitner, C.; Hallberg, B.M.; Prongjit, M.; Sucharitakul, J.; Ludwig, R.; Rudsander, U.; Peterbauer, C.; Chaiyen, P.; Haltrich, D.; Divne, C. Structural basis for substrate binding and regioselective oxidation of monosaccharides at C3 by pyranose 2-oxidase (2006), J. Biol. Chem., 281, 35104-35115.
[Tasca 2007] Tasca, F.; Timur, S.; Ludwig, R.; Haltrich, D.; Volc, J.; Antiochia, R.; Gorton, L. Amperometric biosensors for detection of sugars based on the electrical wiring of different pyranose oxidases and pyranose dehydrogenases with osmium redox polymer on graphite electrodes (2007), Electroanalysis, 19, 294-302.
[Maresova 2007] Maresova, H.; Palyzova, A.; Kyslik, P. The C-terminal region controls correct folding of genus Trametes pyranose 2-oxidases (2007), J. Biotechnol., 130, 229-235.
[Sukyai 2008] Sukyai, P.; Rezic, T.; Lorenz, C.; Mueangtoom, K.; Lorenz, W.; Haltrich, D.; Ludwig, R. Comparing soluble and co-immobilized catalysts for 2-ketoaldose production by pyranose 2-oxidase and auxiliary enzymes (2008), J. Biotechnol., 135, 281-290.
[Rungsrisuriyachai 2009] Rungsrisuriyachai, K.; Gadda, G. A pH switch affects the steady-state kinetic mechanism of pyranose 2-oxidase from Trametes ochracea (2009), Arch. Biochem. Biophys., 483, 10-15.
[Prongjit 2009] Prongjit, M.; Sucharitakul, J.; Wongnate, T.; Haltrich, D.; Chaiyen, P. Kinetic mechanism of pyranose 2-oxidase from trametes multicolor (2009), Biochemistry, 48, 4170-4180.
[Van Hecke 2009] Van Hecke, W.; Salaheddin, C.; Ludwig, R.; Dewulf, J.; Haltrich, D.; Van Langenhove, H. Biocatalytic cascade oxidation using laccase for pyranose 2-oxidase regeneration (2009), Biores. Technol., 100, 5566-5573.
[Spadiut 2009a] Spadiut, O.; Radakovits, K.; Pisanelli, I.; Salaheddin, C.; Yamabhai, M.; Tan, T.C.; Divne, C.; Haltrich, D. A thermostable triple mutant of pyranose 2-oxidase from Trametes multicolor with improved properties for biotechnological applications (2009), Biotechnol. J., 4, 525-534.
[Salaheddin 2009] Salaheddin, C.; Spadiut, O.; Ludwig, R.; Tan, T.C.; Divne, C.; Haltrich, D.; Peterbauer, C. Probing active-site residues of pyranose 2-oxidase from Trametes multicolor by semi-rational protein design (2009), Biotechnol. J., 4, 535-543.
[Dietrich 2009] Dietrich, D.; Crooks, C. Gene cloning and heterologous expression of pyranose 2-oxidase from the brown-rot fungus, Gloeophyllum trabeum (2009), Biotechnol. Lett., 31, 1223-1228.
[Spadiut 2009b] Spadiut, O.; Leitner, C.; Salaheddin, C.; Varga, B.; Vertessy, B.G.; Tan, T.C.; Divne, C.; Haltrich, D. Improving thermostability and catalytic activity of pyranose 2-oxidase from Trametes multicolor by rational and semi-rational design (2009), FEBS J., 276, 776-792.
[Spadiut 2009c] Spadiut, O.; Pisanelli, I.; Maischberger, T.; Peterbauer, C.; Gorton, L.; Chaiyen, P.; Haltrich, D. Engineering of pyranose 2-oxidase: improvement for biofuel cell and food applications through semi-rational protein design (2009), J. Biotechnol., 139, 250-257.
[Pisanelli 2009] Pisanelli, I.; Kujawa, M.; Spadiut, O.; Kittl, R.; Halada, P.; Volc, J.; Mozuch, M.D.; Kersten, P.; Haltrich, D.; Peterbauer, C. Pyranose 2-oxidase from Phanerochaete chrysosporium--expression in E. coli and biochemical characterization (2009), J. Biotechnol., 142, 97-106.
[Pazarlioglu 2009] Pazarlioglu, N.K.; Akkaya, A.; Tahsinsoy, D. Pyranose 2-oxidase (P2O): production from trametes versicolor in stirred tank reactor and its partial characterization (2009), Prep. Biochem. Biotechnol., 39, 32-45.
[Karmali 2010] Karmali, A.; Coelho, J. Bioconversion of D-glucose into D-glucosone by glucose 2-oxidase from Coriolus versicolor at moderate pressures (2010), Appl. Biochem. Biotechnol., 163, 906-917.
[Sucharitakul 2010] Sucharitakul, J.; Wongnate, T.; Chaiyen, P. Kinetic isotope effects on the noncovalent flavin mutant protein of pyranose 2-oxidase reveal insights into the flavin reduction mechanism (2010), Biochemistry, 49, 3753-3765.
[Odaci 2010] Odaci, D.; Telefoncu, A.; Timur, S. Maltose biosensing based on co-immobilization of alpha-glucosidase and pyranose oxidase (2010), Bioelectrochemistry, 79, 108-113.
[Spadiut 2010a] Spadiut, O.; Tan, T.C.; Pisanelli, I.; Haltrich, D.; Divne, C. Importance of the gating segment in the substrate-recognition loop of pyranose 2-oxidase (2010), FEBS J., 277, 2892-2909.
[Spadiut 2010b] Spadiut, O.; Nguyen, T.T.; Haltrich, D. Thermostable variants of pyranose 2-oxidase showing altered substrate selectivity for glucose and galactose (2010), J. Agric. Food Chem., 58, 3465-3471.
[Pitsawong 2010] Pitsawong, W.; Sucharitakul, J.; Prongjit, M.; Tan, T.C.; Spadiut, O.; Haltrich, D.; Divne, C.; Chaiyen, P. A conserved active-site threonine is important for both sugar and flavin oxidations of pyranose 2-oxidase (2010), J. Biol. Chem., 285, 9697-9705.
[Tan 2010] Tan, T.C.; Pitsawong, W.; Wongnate, T.; Spadiut, O.; Haltrich, D.; Chaiyen, P.; Divne, C. H-bonding and positive charge at the N5/O4 locus are critical for covalent flavin attachment in trametes pyranose 2-oxidase (2010), J. Mol. Biol., 402, 578-594.
[Salaheddin 2010] Salaheddin, C.; Takakura, Y.; Tsunashima, M.; Stranzinger, B.; Spadiut, O.; Yamabhai, M.; Peterbauer, C.K.; Haltrich, D. Characterisation of recombinant pyranose oxidase from the cultivated mycorrhizal basidiomycete Lyophyllum shimeji (hon-shimeji) (2010), Microb. Cell Fact., 9, 57.
[Koths 1992] Koths, K.; Halenbeck, R.; Moreland, M. Synthesis of the antibiotic cortalcerone from D-glucose using pyranose 2-oxidase and a novel fungal enzyme, aldos-2-ulose dehydratase (1992), Carbohydr. Res., 232, 59-75.
[Pisanelli 2012] Pisanelli, I.; Wuehrer, P.; Reyes-Dominguez, Y.; Spadiut, O.; Haltrich, D.; Peterbauer, C. Heterologous expression and biochemical characterization of novel pyranose 2-oxidases from the ascomycetes Aspergillus nidulans and Aspergillus oryzae (2012), Appl. Microbiol. Biotechnol., 93, 1157-1166.
[Prongjit 2013] Prongjit, M.; Sucharitakul, J.; Palfey, B.A.; Chaiyen, P. Oxidation mode of pyranose 2-oxidase is controlled by pH (2013), Biochemistry, 52, 1437-1445.
[Wongnate 2011] Wongnate, T.; Sucharitakul, J.; Chaiyen, P. Identification of a catalytic base for sugar oxidation in the pyranose 2-oxidase reaction (2011), ChemBioChem, 12, 2577-2586.
[Wongnate 2013] Wongnate, T.; Chaiyen, P. The substrate oxidation mechanism of pyranose 2-oxidase and other related enzymes in the glucose-methanol-choline superfamily (2013), FEBS J., 280, 3009-3027.
[Decamps 2012] Decamps, K.; Joye, I.; Haltrich, D.; Nicolas, J.; Courtin, C.; Delcour, J. Biochemical characteristics of Trametes multicolor pyranose oxidase and Aspergillus niger glucose oxidase and implications for their functionality in wheat flour dough (2012), Food Chem., 131, 1485-1492.
[Tan 2011] Tan, T.C.; Haltrich, D.; Divne, C. Regioselective control of beta-D-glucose oxidation by pyranose 2-oxidase is intimately coupled to conformational degeneracy (2011), J. Mol. Biol., 409, 588-600.
[Taniguchi 2012] Taniguchi, S.; Chosrowjan, H.; Wongnate, T.; Sucharitakul, J.; Chaiyen, P.; Tanaka, F. Ultrafast fluorescence dynamics of flavin adenine dinucleotide in pyranose 2-oxidases variants and their complexes with acetate: conformational heterogeneity with different dielectric constants (2012), J. Photochem. Photobiol. A, 245, 33-42.
[Kim 2017a] Kim, J.H.; Hong, S.G.; Wee, Y.; Hu, S.; Kwon, Y.; Ha, S.; Kim, J. Enzyme precipitate coating of pyranose oxidase on carbon nanotubes and their electrochemical applications (2017), Biosens. Bioelectron., 87, 365-372.
[Hassan 2013] Hassan, N.; Tan, T.C.; Spadiut, O.; Pisanelli, I.; Fusco, L.; Haltrich, D.; Peterbauer, C.K.; Divne, C. Crystal structures of Phanerochaete chrysosporium pyranose 2-oxidase suggest that the N-terminus acts as a propeptide that assists in homotetramer assembly (2013), FEBS Open Bio, 3, 496-504.
[Decamps 2014] Decamps, K.; Gryp, G.; Joye, I.J.; Courtin, C.M.; Delcour, J.A. Impact of pyranose oxidase from Trametes multicolor, glucose oxidase from Aspergillus niger and hydrogen peroxide on protein agglomeration in wheat flour gluten-starch separation (2014), Food Chem., 148, 235-239.
[Decamps 2013] Decamps, K.; Joye, I.J.; Rakotozafy, L.; Nicolas, J.; Courtin, C.M.; Delcour, J.A. The bread dough stability improving effect of pyranose oxidase from Trametes multicolor and glucose oxidase from Aspergillus niger: unraveling the molecular mechanism (2013), J. Agric. Food Chem., 61, 7848-7854.
[Lugsanangarm 2015] Lugsanangarm, K.; Nueangaudom, A.; Kokpol, S.; Pianwanit, S.; Nunthaboot, N.; Tanaka, F.; Taniguchi, S.; Chosrowjan, H. Heterogeneous subunit structures in the pyranose 2-oxidase homotetramer revealed by theoretical analysis of the rates of photoinduced electron transfer from a tryptophan to the excited flavin (2015), J. Photochem. Photobiol. A, 306, 469-476.
[Noorbatcha 2014] Noorbatcha, I.; Harithuddin, A.; Salleh, H. Homology modeling of pyranose 2-oxidase from Phanerochaete chrysosporium (2014), J. Pure Appl. Microbiol., 8, 859-863.
[Brugger 2016] Brugger, D.; Suetzl, L.; Zahma, K.; Haltrich, D.; Peterbauer, C.K.; Stoica, L. Electrochemical characterization of the pyranose 2-oxidase variant N593C shows a complete loss of the oxidase function with full preservation of substrate (dehydrogenase) activity (2016), Phys. Chem. Chem. Phys., 18, 32072-32077.
[Halada 2016] Halada, P.; Brugger, D.; Volc, J.; Peterbauer, C.K.; Leitner, C.; Haltrich, D. Oxidation of Phe454 in the gating segment inactivates Trametes multicolor pyranose oxidase during substrate turnover (2016), PLoS ONE, 11, e0148108.
[Brugger 2014] Brugger, D.; Krondorfer, I.; Shelswell, C.; Huber-Dittes, B.; Haltrich, D.; Peterbauer, C.K. Engineering pyranose 2-oxidase for modified oxygen reactivity (2014), PLoS ONE, 9, e109242.
[Tan 2014] Tan, T.C.; Spadiut, O.; Gandini, R.; Haltrich, D.; Divne, C. Structural basis for binding of fluorinated glucose and galactose to Trametes multicolor pyranose 2-oxidase variants with improved galactose conversion (2014), PLoS ONE, 9, e86736.
[Ai 2014] Ai, M.; Wang, F.; Zhang, Y.; Huang, F. Purification of pyranose oxidase from the white rot fungus Irpex lacteus and its cooperation with laccase in lignin degradation (2014), Process Biochem., 49, 2191-2198.
[Mendesa 2016] Mendesa, S.; Banhaa, C.; Madeiraa, J.; Santosa, M.; Mirandaa, V.; Manzanerab, M.; Venturaa, M.R.; van Berkel,W.J.H.; Martinsa, L.O. Characterization of a bacterial pyranose 2-oxidase from Arthrobactersiccitolerans (2016), J. Mol. Catal. B, 133, s34-S43.
[Olsson 1991] Olsson, L.; Mandenius, C.F.; Kubatova, E.; Volc, J. Immobilization of pyranose oxidase (Phanerochaete chrysosporium) characterization of the enzymic properties (1991), Enzyme Microb. Technol., 13, 755-759 .
[Li 2018] Li, M.; Deng, H.; Ma, R.; Luo, H.; Yao, B.; Su, X. Biochemical and mutational analyses of a Trametes pyranose oxidase and comparison of its mutants in breadmaking (2018), AMB Express, 8, 38 .
[Abrera 2020] Abrera, A.; Chang, H.; Kracher, D.; Ludwig, R.; Haltrich, D. Characterization of pyranose oxidase variants for bioelectrocatalytic applications (2020), Biochim. Biophys. Acta, 1868, 140335 .
[Kim 2017b] Kim, J.; Hong, S.; Wee, Y.; Hu, S.; Kwon, Y.; Ha, S.; Kim, J. Enzyme precipitate coating of pyranose oxidase on carbon nanotubes and their electrochemical applications (2017), Biosens. Bioelectron., 87, 365-372 .